MNXR153056: ATP phosphoribosyltransferase

Reaction: 5-phospho-alpha-D-ribose 1-diphosphate + 3 H(+) + ATP = diphosphate + 1-(5-Phosphoribosyl)-ATP
Mass and charge balanced.
Compounds:
- 5-phospho-alpha-D-ribose 1-diphosphate (MNXM1104453; chebi:58017), C5H8O14P3, charge -5, SMILES O=P([O-])([O-])OC[C@H]1O[C@H](OP(=O)([O-])OP(=O)([O-])[O-])[C@H](O)[C@@H]1O
- H(+) (MNXM1; mnx:PROTON), H, charge 1, SMILES [H+]
- ATP (MNXM3; chebi:30616), C10H12N5O13P3, charge -4, SMILES NC1=NC=NC2=C1N=CN2[C@@H]1O[C@H](COP(=O)([O-])OP(=O)([O-])OP(=O)([O-])[O-])[C@@H](O)[C@H]1O
- diphosphate (MNXM11; chebi:33019), HO7P2, charge -3, SMILES [H]OP(=O)([O-])OP(=O)([O-])[O-]
- 1-(5-Phosphoribosyl)-ATP (MNXM1371118; biggM:prbatp), C15H22N5O20P4, charge -3, SMILES NC1=[N+](C2OC(COP(=O)([O-])O)C(O)C2O)C=NC2=C1N=CN2C1OC(COP(=O)([O-])OP(=O)([O-])OP(=O)([O-])O)C(O)C1O
EC numbers: 2.4.2.17 (ATP phosphoribosyltransferase)

The same reaction in each source database:
- BiGG ATPPRT (ATP phosphoribosyltransferase): Diphosphate + 1-(5-Phosphoribosyl)-ATP = ATP C10H12N5O13P3 + 5-Phospho-alpha-D-ribose 1-diphosphate
